EHT1 (SGD:S000000381)
Organism: Saccharomyces cerevisiae S288C
Type: Gene Ontology causal activity model

Annotated activities:
- EHT1 has alcohol O-acetyltransferase activity [PMID 16361250]
- EHT1 acts in medium-chain fatty acid catabolic process [PMID 16361250]
- EHT1 acts in lipid metabolic process [PMID 10515935]
- EHT1 acts in medium-chain fatty acid biosynthetic process [PMID 16361250]
- EHT1 has serine hydrolase activity [PMID 14645503]
- EHT1 has short-chain carboxylesterase activity [PMID 16361250]
Other statements:
- EHT1 (located in lipid droplet) [PMID 10515935]
- EHT1 (located in mitochondrial outer membrane) [PMID 16407407]
- EHT1 (located in mitochondrion) [PMID 24769239]